MNXR179230: fluoroquinolone deriv efflux transport

Reaction: PMF (MNXM01) [side 1] + fluoroquinolone deriv (MNXM512105) [side 2] = PMF (MNXM01) [side 2] + fluoroquinolone deriv (MNXM512105) [side 1]
Mass and charge balanced. Transport between compartments.
Compounds:
- PMF (MNXM01; mnx:PMF), H, charge 1, SMILES [H+]
- fluoroquinolone deriv (MNXM512105; seedM:cpd29714)

The same reaction in each source database:
- ModelSEED rxn30482 (fluoroquinolone deriv efflux transport; FLQNt): H+ [outside] + fluoroquinolone deriv [inside] = H+ [inside] + fluoroquinolone deriv [outside]
